Decreased, LH Surge from anterior pituitary leads to interruption, Ovulation
Key event relationship 1109, AOP-Wiki
Upstream event: Decreased, LH Surge from anterior pituitary
Downstream event: interruption, Ovulation

Part of:
- GnRH pulse disruption leading to mammary adenomas and carcinomas in the SD rat. (AOP 168)
- GnRH pulse disruption leading to pituitary adenomas and carcinomas in the SD rat. (AOP 169)